MNXR130018: alcohol dehydrogenase

Reaction: NADH + acetophenone + H(+) = (R)-1-phenylethanol + NAD(+)
Mass and charge balanced.
Compounds:
- NADH (MNXM10; chebi:57945), C21H27N7O14P2, charge -2, SMILES NC(=O)C1=CN([C@@H]2O[C@H](COP(=O)([O-])OP(=O)([O-])OC[C@H]3O[C@@H](N4C=NC5=C4N=CN=C5N)[C@H](O)[C@@H]3O)[C@@H](O)[C@H]2O)C=CC1
- acetophenone (MNXM1719; chebi:27632), C8H8O, charge 0, SMILES CC(=O)C1=CC=CC=C1
- H(+) (MNXM1; mnx:PROTON), H, charge 1, SMILES [H+]
- (R)-1-phenylethanol (MNXM730054; chebi:45616), C8H10O, charge 0, SMILES C[C@@H](O)C1=CC=CC=C1
- NAD(+) (MNXM8; chebi:57540), C21H26N7O14P2, charge -1, SMILES NC(=O)C1=CC=C[N+]([C@@H]2O[C@H](COP(=O)([O-])OP(=O)([O-])OC[C@H]3O[C@@H](N4C=NC5=C4N=CN=C5N)[C@H](O)[C@@H]3O)[C@@H](O)[C@H]2O)=C1
EC numbers: 1.1.1; 1.1.1.1 (alcohol dehydrogenase)

The same reaction in each source database:
- SABIO-RK 10762: NAD+ + R-(+)-1-Phenylethanol = NADH + H+ + Acetophenone
